VRP1 (SGD:S000004329)
GO-CAM causal activity model. Organism: Saccharomyces cerevisiae S288C.

Annotated activities:
- VRP1 has actin binding; input ACT1 [PMID 9412475]
- VRP1 acts in bipolar cellular bud site selection [PMID 9412475]
- VRP1 acts in endocytosis [PMID 8590801]
- VRP1 acts in positive regulation of Arp2/3 complex-mediated actin nucleation [PMID 11604421]
- VRP1 acts in actin cortical patch localization [PMID 8590801]
- VRP1 acts in regulation of cytokinesis [PMID 15941409]
Other statements:
- VRP1 (located in actin cortical patch) [PMID 16824951]
- VRP1 (located in cellular bud neck) [PMID 9412475]
- VRP1 (located in incipient cellular bud site) [PMID 9412475]
- VRP1 (located in mating projection tip) [PMID 19053807]